MAOB substrate
KEGG drug group DG03179

[Class]
* Metabolizing enzyme substrate
* DG02917  MAO substrate

[Members]
* Dopamine
* D07870  Dopamine (INN)
* D00633  Dopamine hydrochloride (JP19/USP)  <JP/US>
